MNXR132476: starch synthase

Reaction: alpha-maltotriose + ADP-alpha-D-glucose = alpha-maltotetraose + H(+) + ADP
Mass and charge balanced.
EC numbers: 2.4.1.21 (starch synthase)

The same reaction in each source database:
- SABIO-RK 13935: ADP alpha-D-glucoside + Maltotriose = ADP + Maltotetraose
